Members of one enzyme class:

- tyrosinase. (1) L-tyrosine + O2 = L-dopaquinone + H2O. (2) 2 L-dopa + O2 = 2 L-dopaquinone + 2 H2O
- CMP-N-acetylneuraminate monooxygenase. CMP-N-acetyl-beta-neuraminate + 2 Fe(II)-[cytochrome b5] + O2 + 2 H(+) = CMP-N-glycoloyl-beta-neuraminate + 2 Fe(III)-[cytochrome b5] + H2O
- methane monooxygenase (particulate). methane + a quinol + O2 = methanol + a quinone + H2O
- phosphatidylcholine 12-monooxygenase. a 1-acyl-2-(9Z)-octadecenoyl-sn-glycero-3-phosphocholine + 2 Fe(II)-[cytochrome b5] + O2 + 2 H(+) = a 1-acyl-2-[(R)-12-hydroxyoleoyl]-sn-glycero-3-phosphocholine + 2 Fe(III)-[cytochrome b5] + H2O
- sphingolipid C4-monooxygenase. a dihydroceramide + 2 Fe(II)-[cytochrome b5] + O2 + 2 H(+) = a phytoceramide + 2 Fe(III)-[cytochrome b5] + H2O
- 4-hydroxysphinganine ceramide fatty acyl 2-hydroxylase. (1) an N-(1,2 saturated acyl)-(4R)-hydroxysphinganine + 2 Fe(II)-[cytochrome b5] + O2 + 2 H(+) = an N-(2R-hydroxyacyl)-4R-hydroxysphinganine + 2 Fe(III)-[cytochrome b5] + H2O. (2) an N-(1,2 saturated very-long-chain fatty acyl)-(R)-4-hydroxysphingoid base + 2 Fe(II)-[cytochrome b5] + O2 + 2 H(+) = an N-(2R-hydroxy-very-long-chain fatty acyl)-(R)-4-hydroxysphingoid base + 2 Fe(III)-[cytochrome b5] + H2O
- dihydroceramide fatty acyl 2-hydroxylase. an N-(1,2-saturated acyl)sphinganine + 2 Fe(II)-[cytochrome b5] + O2 + 2 H(+) = an N-[(2'R)-hydroxyacyl]sphinganine + 2 Fe(III)-[cytochrome b5] + H2O
- Transferred entry: 1.14.14.139 (5beta-cholestane-3alpha,7alpha-diol 12alpha-hydroxylase)
- 4alpha-methylsterol monooxygenase. 4,4-dimethyl-5alpha-cholest-7-en-3beta-ol + 6 Fe(II)-[cytochrome b5] + 3 O2 + 5 H(+) = 4alpha-carboxy-4beta-methyl-5alpha-cholest-7-ene-3beta-ol + 6 Fe(III)-[cytochrome b5] + 4 H2O
- plant 4,4-dimethylsterol C-4alpha-methyl-monooxygenase. 24-methylenecycloartanol + 6 Fe(II)-[cytochrome b5] + 3 O2 + 5 H(+) = 4alpha-carboxy-4beta,14alpha-dimethyl-9beta,19-cyclo-5alpha-ergost-24(24(1))-en-3beta-ol + 6 Fe(III)-[cytochrome b5] + 4 H2O
- plant 4alpha-monomethylsterol monooxygenase. 24-methylidenelophenol + 6 Fe(II)-[cytochrome b5] + 3 O2 + 5 H(+) = 4alpha-carboxy-ergosta-7,24(24(1))-dien-3beta-ol + 6 Fe(III)-[cytochrome b5] + 4 H2O
- 2-hydroxy fatty acid dioxygenase. a (2R)-2-hydroxy Cn-fatty acid + O2 = a Cn-1-fatty acid + H2O + CO2

These make up enzyme class EC 1.14.18.-: Oxidoreductases > Acting on paired donors, with incorporation or reduction of molecular oxygen. The oxygen incorporated need not be derived from O2 > With another compound as one donor, and incorporation of one atom of oxygen.
